Organism: Arabidopsis thaliana
Source: ATRM (Arabidopsis Transcriptional Regulatory Map)

Activated targets (7):
- MYB58 (AT1G16490), myb domain protein 58: PMID 19122102
- ANAC010 (AT1G28470), NAC domain containing protein 10: PMID 18952777
- KNAT7 (AT1G62990), homeobox knotted-like protein: PMID 18952777
- MYB63 (AT1G79180), myb domain protein 63: PMID 19122102
- MYB69 (AT4G33450), myb domain protein 69: PMID 18952777
- MYB46 (AT5G12870), myb domain protein 46: PMID 18952777, 17890373
- AT5G56110, myb domain protein 103: PMID 18952777

Regulon: EMB2301 regulon
Regulator gene: AT2G46770, NAC (No Apical Meristem) domain transcriptional regulator superfamily protein
